Molecular pathogenesis and potential treatments for thrombotic microangiopathy in the glomerular endothelium
A new paradigm: Diagnosis and management of HSCT-associated thrombotic microangiopathy as multi-system endothelial injury. Sonata Jodele, et al. Blood Rev. ;29(3):191-204. PMC4659438, F4

Molecular pathogenesis and potential treatments for thrombotic microangiopathy in the glomerular endothelium. The glomerular filtration barrier consists of fenestrated endothelial cells, the glomerular basement membrane, and the podocyte foot processes. In normal endothelium (bottom half of the figure), podocytes produce vascular endothelial growth factor (VEGF), which binds to receptors in the endothelial cells, maintaining the integrity of the microvasculature. Endothelial cells produce nitric oxide (NO) and prostacyclin (PGI2) and express thrombomodulin on their surface, preventing the activation of the coagulation cascade and complement. Tissue factor (TF) and von Willebrand factor (VWF) remain internalized, and factor H, factor I, and membrane co-factor protein (MCP) block the activation and amplification of complement [,,]. In TMA (top half of the figure), the endothelium becomes damaged and activated. TF is expressed on the cell surface, binding factor VIIa (FVIIa) and VWF, which promote thrombus formation with activated platelets (brown ovals). Plasminogen activator inhibitor-1 (PAI-1) prevents fibrinolysis of the clot. Activated endothelial cells express adhesion molecules (E-selectin, ICAM-1, VCAM-1), permitting the local recruitment of antigen presenting cells (APCs) and lymphocytes. Angiopoietin-2 (Ang-2) is released from the endothelial cell and binds to the Tie2 receptor which leads to vascular destabilization and vascular leakage. Activated APCs expressed tumor necrosis factor (TNF), potentiating the inflammatory response. Activated lymphocytes produce potentially donor specific (DSA, solid organ transplant) or recipient specific (RSA, HSCT) antibody, which can activate the classical complement cascade. Anti-factor H antibody can prevent inhibition of the alternative complement pathway. Activated complement leads to generation of the membrane attack complex (MAC), which induces cell lysis. C4d remains covalently bound to tissue and is a marker of complement activation. Tissue damage and inflammation leads to fibrin deposition. Ultimately, albumin leaks into the urinary space when the integrity of the glomerular filtration barrier is lost [,,,,–]. Potential treatments for TA-TMA are shown in the boxes. Defibrotide blocks PAI-1 and attenuates the effects of TNF. Rituximab may reduce the production of damaging antibodies (DSA, RSA, or anti-factor H antibody) and plasmapheresis may remove them. Plasmapheresis may also remove Ang-2. Eculizumab stops the progression of the complement cascade to the MAC. Finally, angiotensin converting enzyme inhibitor (ACE) or angiotensin receptor blocker (ARB) therapy reduces proteinuria, preventing inflammation and the progression of CKD [,–].

Automatic matches of the figure's words to Homo sapiens gene names (unchecked): ACE, TF, ICAM1, VCAM1, VWF, C3, TNF, APC
Automatic matches of the figure's words to Mus musculus gene names (unchecked): Ace, Vwf, C3, Tnf, Apc
